# 5-Hydroxymethyl-2-furaldehyde + NADH + H+ <=> 5-Hydroxymethylfurfuryl alcohol + NAD+
KEGG reaction R10218

Equation:
5-Hydroxymethyl-2-furaldehyde + NADH + H+ <=> 5-Hydroxymethylfurfuryl alcohol + NAD+

Compounds:
* NAD+ (C00003, C21H28N7O14P2)
* NADH (C00004, C21H29N7O14P2)
* H+ (C00080, H)
* 5-Hydroxymethyl-2-furaldehyde (C11101, C6H6O3)
* 5-Hydroxymethylfurfuryl alcohol (C20443, C6H8O3)

Substrate-product pairs:
* NAD+ / NADH (RC00001)
* 5-Hydroxymethyl-2-furaldehyde / 5-Hydroxymethylfurfuryl alcohol (RC00116)

Pathways:
* Furfural degradation (map00365)
* Microbial metabolism in diverse environments (map01120)

Enzymes:
* (EC 1.1.1.-)

Comment:
* 5-Hydroxymethylfurfuryl alcohol dehydrogenase
